CXCR4 blockade sensitizes osteosarcoma to doxorubicin by inducing autophagic cell death via PI3K-Akt-mTOR pathway inhibition
CXCR4 blockade sensitizes osteosarcoma to doxorubicin by inducing autophagic cell death via PI3K-Akt-mTOR pathway inhibition. Yu-Xin Liao, et al. Int J Oncol. 2021 Jul;59(1):49. PMC8208619, F6

Schematic diagram of the mechanism and function of CXCR4 in OS doxorubicin resistance. CXCR4 blockade by small interfering RNA or AMD3100 enhances the sensitivity of OS to doxorubicin by inducing autophagic cell death via inhibition of the PI3K/AKT/mTOR signaling pathway. OS, osteosarcoma; CXCR4, C-X-C motif chemokine receptor 4.

Text mining of the figure suggests these Homo sapiens genes: CXCR4, SI, MTOR
Text mining of the figure suggests these Mus musculus genes: amd, Cxcr4, Mtor
